Organism: Homo sapiens

Regulation collected from pathway and interaction resources:
- ATM (Serine-protein kinase ATM) acts on [this gene product] [SPIKE; PMID 17525332]
- ATR (Serine/threonine-protein kinase ATR) acts on [this gene product] [SPIKE; PMID 18077418]
- ESR1 (Estrogen receptor) regulates transcription of [this gene product] [HTRIdb; PMID 18414489]
- MYC (Myc proto-oncogene protein) regulates transcription of [this gene product] [HTRIdb; PMID 18414489]
- Binding partners, no direction known: SIMC1 [HINT, IntAct; PMID 33961781, 36373674]; SLF1 [HINT, IntAct; PMID 26496610, 32389690, 33961781, 36373674]; SMC5 [HINT, IntAct; PMID 32389690, 33961781]; SMC6 [HINT, IntAct; PMID 26496610, 32389690, 33961781]

Intercellular roles and location: intracellular

Target: SLF2
Identifier: Q8IX21
Protein name: SMC5-SMC6 complex localization factor protein 2